MIR3202-2 (Homo sapiens): relations recorded in Comparative Toxicogenomics Database

MIR3202-2 is affected by 4,4'-sulfonyldiphenol [PMID 31601247]; fulvestrant [PMID 31601247].